MBNL1-mediated intestinal fibrosis
MBNL1 Promotes Intestinal Fibrosis via RAS-MAPK Pathway-Mediated Fibroblast Activation and Proliferation. Liwen Zhang, et al. Biomedicines. 2026 Jun;14(6). PMC13297613, F7

Schematic model of MBNL1-mediated intestinal fibrosis. Upon TGF-β1 stimulation, the ligand binds to TβRII and TβRI, initiating the classical ShcA/Grb2/SOS cascade, which leads to RAS activation (known TGF-β1-RAS pathway). In parallel, TGF-β1 upregulates MBNL1 expression. MBNL1 then positively regulates the RAS-MAPK signaling pathway (RAS-RAF-MEK-ERK), thereby promoting fibroblast activation and proliferation. This study identifies MBNL1 as a key positive regulator of the RAS-MAPK pathway in intestinal fibrosis. MBNL1 also regulates apoptosis through a RAS-MAPK-independent mechanism. Created in BioRender. Zhang, L. (2026) https://BioRender.com/emdj16e, accessed on 9 April 2026

Automatic matches of the figure's words to Homo sapiens gene names (unchecked): MBNL1, GRB2, TGFB1, RAF1, FN1, COL1A1
Automatic matches of the figure's words to Mus musculus gene names (unchecked): Mbnl1, Grb2, Tgfb1, ras, Raf1, Fn1, Col1a1
